Protoporphyrin-IX biosynthesis in Nitrosopumilus maritimus (strain SCM1)

Class: Porphyrin-containing compound metabolism

Sub-pathway: 5-aminolevulinate from L-glutamyl-tRNA(Glu)
Step 2 of 2: Glutamate-1-semialdehyde 2,1-aminomutase, gene hemL (Nmar_0490), UniProt A9A1A0, EC 5.4.3.8
  (S)-4-amino-5-oxopentanoate = 5-aminolevulinate [RHEA:14265]
  Cofactors: pyridoxal 5'-phosphate
  Location: Cytoplasm
  Evidence for the pathway: by sequence model

Sub-pathway: coproporphyrinogen-III from 5-aminolevulinate
Step 2 of 4: Probable porphobilinogen deaminase, gene hemC (Nmar_0491), UniProt A9A1A1, EC 2.5.1.61
  4 porphobilinogen + H2O = hydroxymethylbilane + 4 NH4(+) [RHEA:13185]
  Cofactors: dipyrromethane
  Evidence for the pathway: by sequence model
